# Loperamide
KEGG drug group DG00092

Class:
* Neuropsychiatric agent
* DG01564  Opioid receptor agonist
* Metabolizing enzyme substrate
* DG02918  CYP2C8 substrate
* DG01633  CYP3A/CYP3A4 substrate
* DG02913  CYP3A4 substrate
* Transporter substrate
* DG01665  ABCB1 substrate

Members:
* D08144  Loperamide (INN)
* D00729  Loperamide hydrochloride (JAN/USP)  <JP/US>
* D07113  Loperamide oxide (INN)

Comment:
* ATC code: A07DA03 A07DA05
